Relations of Homo sapiens MIR193BHG in Comparative Toxicogenomics Database, through Pathway Commons

MIR193BHG is affected by S-(1,2-dichlorovinyl)-L-cysteine [PMID 35811015]; aristolochic acid A [PMID 33212167].